Relations of Homo sapiens BACE1 in Comparative Toxicogenomics Database, through Pathway Commons
This database curates links between chemicals and genes. Its gene-to-gene pairs are inferred by rule, often only because both genes are linked to the same chemical, so the cited papers may not show a direct effect.

BACE1 changes the state of APP [PMID 23041113, 25523424, 27474742].
BACE1 has its expression controlled by APP [PMID 20111991, 29341888, 31843630]; CAT [PMID 19196431]; HIF1A [PMID 19196431]; IFNG [PMID 28242320]; MAPK8 [PMID 19196431]; MAPK9 [PMID 19196431]; MIR124-1 [PMID 35426476]; NOG [PMID 27188386]; S100B; TNF.
BACE1 is affected by (-)-epigallocatechin 3-gallate [PMID 22079256]; (R,R,R)-alpha-tocopherol [PMID 19196431]; (S)-naringenin [PMID 31194956]; 2,2,2-tetramine [PMID 23541064]; 2-(2-amino-3-methoxyphenyl)chromen-4-one [PMID 18583042]; 27-Hydroxycholesterol [PMID 19126211, 20157255]; Arsenic Trioxide [PMID 22521957]; CGP 52608 [PMID 28238834]; Copper [PMID 18583042]; DDT [PMID 25720399, 35946953]; Delta(9)-tetrahydrocannabinol [PMID 29691375]; Didymin [PMID 31194956]; Enterolactone [PMID 19167446]; Goe 6976 [PMID 19476501]; Manganese [PMID 18583042]; N(alpha)-methyl-L-tryptophan [PMID 31054353]; SB 203580 [PMID 18583042]; aflatoxin B1 [PMID 19770486, 21641981, 27153756]; all-trans-retinoic acid [PMID 16279945, 19476501, 23724009, 33167477]; aminoguanidine [PMID 28242320]; azure B [PMID 30500345]; benzo[a]pyrene diol epoxide I [PMID 26238291]; bisphenol A [PMID 31601247]; butanal [PMID 26079696]; cannabidiol [PMID 28025562].
BACE1 is affected by chromium(6+) [PMID 30690063]; coumestrol [PMID 19167446]; curcumin [PMID 18583042, 31521693]; cyclosporin A [PMID 20106945]; diethyldithiocarbamic acid [PMID 28242320]; dinophysistoxin 1 [PMID 28939011]; dioxygen [PMID 19196431]; dorsomorphin [PMID 27188386]; entinostat [PMID 26272509, 27188386]; ferulic acid [PMID 18583042]; hydrogen peroxide [PMID 31521693]; ibuprofen [PMID 14586007, 16407166]; indometacin; isoflurane [PMID 17287498]; ketamine [PMID 35378374]; lead(0) [PMID 22272629, 31730887, 31843630, 32058320, 35426476]; lipopolysaccharide [PMID 28242320]; lovastatin [PMID 29341888]; methylmercury chloride [PMID 23103053, 24118919, 28001369]; minocycline [PMID 18583042]; monensin A [PMID 35378374]; naringenin 7-O-beta-D-glucoside [PMID 31194956]; paracetamol [PMID 22230336]; phenylmercury acetate [PMID 26272509, 27188386]; phorbol 12,13-dibutanoate [PMID 19476501].
BACE1 is affected by phorbol 13-acetate 12-myristate [PMID 23541064]; pioglitazone [PMID 14586007, 15817521, 16407166]; potassium chromate [PMID 22079256, 22714537]; quercetin [PMID 31194956]; rotenone [PMID 19196431]; sevoflurane [PMID 19433662, 35174938]; silver molecular entity [PMID 29703973]; sodium arsenite [PMID 17879257]; sunitinib [PMID 31533062]; thimerosal [PMID 27188386]; triterpene [PMID 28698023]; uranium atom [PMID 15672453]; valproic acid [PMID 23179753, 24383497, 25979313, 26272509, 27188386]; vorinostat [PMID 27188386].
BACE1 is in a complex with CCS; RORA.